Ortholog: zinc finger protein basonuclin
KEGG ortholog K24146
Symbol: BNC

Diseases:
  Premature ovarian failure (H00627)

Functional classification:
  KEGG Orthology (KO) > Brite Hierarchies > Protein families: genetic information processing > Transcription factors
  Transcription factors > Eukaryotic type > Zinc finger > Cys2His2 others

Genes in model organisms:
  Homo sapiens (human): BNC2, BNC1
  Mus musculus (house mouse): Bnc1, Bnc2
  Drosophila melanogaster (fruit fly): disco-r
  Rattus norvegicus (rat): Bnc2, Bnc1
  Danio rerio (zebrafish): bnc2, bnc1

References:
  Tseng H and Green H. Association of basonuclin with ability of keratinocytes to multiply and with absence of terminal differentiation. J Cell Biol 126:495-506 (1994) PMID:8034748
